# selectin
Organism: Homo sapiens
Source: Almen2009, functional category of intercellular communication
Parent category: cell adhesion

Members (2):
- SELE, SELP